Pathway figure: Chemokines and their receptors bias the G protein-coupled receptor kinase (GRK)-associated phosphorylation barcode
Paper: The G Protein-Coupled Receptor Kinases (GRKs) in Chemokine Receptor-Mediated Immune Cell Migration: From Molecular Cues to Physiopathology. Marta Laganà, et al. Cells. 2021 Jan;10(1):75. PMC7824814, F1
Candidate Homo sapiens genes, from OCR of the figure and alias matching: TECR, CXCL1, CXCL2, CXCL10, CXCL9, CXCL6, CXCL11, CXCL5, CXCL14, CXCL3, CXCL8, PF4, PPBP, CXCL12, CXCL13, GRK3, GRK4, GRK6, GRK1, GRK7, GRK2, GRK5

Caption: Chemokines and their receptors bias the G protein-coupled receptor kinase (GRK)-associated phosphorylation barcode. According to this bias, receptors adopt different conformational states that mask or unmask specific serine or threonine sites for GRK-dependent phosphorylation. (a) Different ligands may bind the same chemokine receptor, promoting the differential recruitment of GRKs that activate distinct signalling pathways. An example of this situation is illustrated by the trio CCL19/CCL21-CCR7 (green receptor), whereby, in dendritic cells (DCs), CCL19 (orange oval) is promoting haptotaxis in a GRK3-dependant manner (orange form) (Signalling pathway 1), while CCL21 (pink oval) is promoting chemotaxis in a GRK6-dependant manner (pink form) (Signalling pathway 2). (b) A single chemokine may bind to several receptors, differentially recruiting GRKs that activate distinct downstream pathways. For instance, CXCL8 chemokine (green oval) binding to CXCR2 (orange form) is promoting the GRK6-dependant phosphorylation and activation of receptor downstream signalling pathways in the initial phase of cell migration (Signalling pathway 1). Its binding to CXCR1 (blue form) is promoting cell chemotaxis and GRK2-dependent phosphorylation and endocytosis of the receptor (Signalling pathway 2). (c) Chemokine receptors have the propensity to form oligomers to which the binding of the chemokine is anticipated to result in the activation of different signalling pathways (Signalling pathway 3) than the ones resulting from the engagement of each receptor. For sake of simplicity, dimers are depicted.
